MNXR120769: reaction in the MetaNetX namespace

Reaction: a phenolphthiodiolone (MNXM164485) + H(+) (MNXM1) + NADPH (MNXM738702) = a phenolphthiotriol (MNXM164486) + NADP(+) (MNXM5)
Mass and charge balanced.
Compounds:
- a phenolphthiodiolone (MNXM164485; metacycM:Phenolphthiodiolone), C30H51O4*2, charge 0, SMILES [*]CC(=O)[C@@H](C)CCCC[C@@H](O)C[C@H](O)CCCCCCCCCCCCC[*]C1=CC=C(O)C=C1
- H(+) (MNXM1; mnx:PROTON), H, charge 1, SMILES [H+]
- NADPH (MNXM738702; chebi:57783), C21H26N7O17P3, charge -4, SMILES NC(=O)C1=CN([C@@H]2O[C@H](COP(=O)([O-])OP(=O)([O-])OC[C@H]3O[C@@H](N4C=NC5=C4N=CN=C5N)[C@H](OP(=O)([O-])[O-])[C@@H]3O)[C@@H](O)[C@H]2O)C=CC1
- a phenolphthiotriol (MNXM164486; metacycM:Phenolphthiotriol), C30H53O4*2, charge 0, SMILES [*]C[C@@H](O)[C@@H](C)CCCC[C@@H](O)C[C@H](O)CCCCCCCCCCCCC[*]C1=CC=C(O)C=C1
- NADP(+) (MNXM5; chebi:58349), C21H25N7O17P3, charge -3, SMILES NC(=O)C1=CC=C[N+]([C@@H]2O[C@H](COP(=O)([O-])OP(=O)([O-])OC[C@H]3O[C@@H](N4C=NC5=C4N=CN=C5N)[C@H](OP(=O)([O-])[O-])[C@@H]3O)[C@@H](O)[C@H]2O)=C1
EC numbers: 1.1.1.M11

The same reaction in each source database:
- MetaCyc RXN-17240: a phenolphthiotriol + NADP+ = a phenolphthiodiolone + NADPH + H+
